Abnormal, Roll change within caste leads to Reduced, Brood care
Key event relationship 565, AOP-Wiki
Upstream event: Abnormal, Roll change within caste
Downstream event: Reduced, Brood care

Part of:
- Nicotinic acetylcholine receptor activation contributes to abnormal role change within the worker bee caste leading to colony death failure 1 (AOP 78)
- Abnormal role change in worker caste contributes to reduced brood care and leads to colony loss/failure (AOP 82)
- Nicotinic acetylcholine receptor activation contributes to abnormal roll change within the worker bee caste leading to colony loss/failure 2 (AOP 90)